Thioglycolates
Mus musculus, Comparative Toxicogenomics Database, MeSH D013864

Thioglycolates results in increased expression of protein:
- Cd36, Pparg (PMID 24163073)
- Il1b, Tnf (PMID 11985352)
- Ang (PMID 9464241)
- Clec7a (PMID 12244185)
- Ifng (PMID 19804847)

Thioglycolates results in increased secretion of protein:
- Ccl2, Il6, Tnf (PMID 18628355)
- Ccl5, Il1b (PMID 12624547)
- Ccl3 (PMID 9863660)

Thioglycolates results in increased expression of mRNA:
- Ccl3 (PMID 8405240)
- Penk (PMID 11985352)

Thioglycolates results in increased activity of protein:
- Hsd11b1 (PMID 16751407)

Interactions in context:
- ACKR1 protein affects the susceptibility to Thioglycolates (PMID 10757794)
- ADIPOQ gene affects the reaction [Thioglycolates results in increased secretion of CCL2 protein] (PMID 18628355)
- ADIPOQ gene affects the reaction [Thioglycolates results in increased secretion of IL6 protein] (PMID 18628355)
- ADIPOQ gene affects the reaction [Thioglycolates results in increased secretion of TNF protein] (PMID 18628355)
- ADIPOQ gene affects the susceptibility to Thioglycolates (PMID 18628355)
- ADIPOQ protein affects the reaction [Thioglycolates affects the expression of ICAM1 protein] (PMID 18628355)
- ADIPOQ protein affects the reaction [Thioglycolates affects the expression of VCAM1 protein] (PMID 18628355)
- CCL2 gene affects the susceptibility to Thioglycolates (PMID 19641140)
- [CCL2 gene affects the susceptibility to Thioglycolates] which affects the secretion of CCL7 protein (PMID 19641140)
- Epinephrine inhibits the reaction [Thioglycolates results in increased secretion of CCL3 protein] (PMID 9863660)
- Norepinephrine inhibits the reaction [Thioglycolates results in increased secretion of CCL3 protein] (PMID 9863660)
- ciglitazone inhibits the reaction [Thioglycolates results in increased secretion of CCL5 protein] (PMID 12624547)
- CSF2RB protein affects the susceptibility to Thioglycolates (PMID 8916939)
- GPR68 gene affects the susceptibility to Thioglycolates (PMID 19479052)
- Glucans inhibits the reaction [Thioglycolates results in increased expression of IFNG protein] (PMID 19804847)
- ciglitazone inhibits the reaction [Thioglycolates results in increased secretion of IL1B protein] (PMID 12624547)
- [Lipopolysaccharides co-treated with Thioglycolates] results in increased expression of IL1B mRNA (PMID 22698256)
- morin inhibits the reaction [[Lipopolysaccharides co-treated with Thioglycolates] results in increased expression of IL1B mRNA] (PMID 22698256)
- pterostilbene inhibits the reaction [[Lipopolysaccharides co-treated with Thioglycolates] results in increased expression of IL1B mRNA] (PMID 22698256)
- Quercetin inhibits the reaction [[Lipopolysaccharides co-treated with Thioglycolates] results in increased expression of IL1B mRNA] (PMID 22698256)
- Resveratrol inhibits the reaction [[Lipopolysaccharides co-treated with Thioglycolates] results in increased expression of IL1B mRNA] (PMID 22698256)
- [Lipopolysaccharides co-treated with Thioglycolates] results in increased expression of IL6 mRNA (PMID 22698256)
- [Lipopolysaccharides co-treated with Thioglycolates] results in increased expression of IL6 protein (PMID 21936536)
- morin inhibits the reaction [[Lipopolysaccharides co-treated with Thioglycolates] results in increased expression of IL6 mRNA] (PMID 22698256)
- [phosphatidylinositol dimannoside analog co-treated with Thioglycolates] results in increased expression of IL6 protein (PMID 21936536)
- phosphatidylinositol dimannoside analog inhibits the reaction [[Lipopolysaccharides co-treated with Thioglycolates] results in increased expression of IL6 protein] (PMID 21936536)
- phosphatidylinositol dimannoside analog promotes the reaction [[Lipopolysaccharides co-treated with Thioglycolates] results in increased expression of IL6 protein] (PMID 21936536)
- pterostilbene inhibits the reaction [[Lipopolysaccharides co-treated with Thioglycolates] results in increased expression of IL6 mRNA] (PMID 22698256)
- Quercetin inhibits the reaction [[Lipopolysaccharides co-treated with Thioglycolates] results in increased expression of IL6 mRNA] (PMID 22698256)
- Resveratrol inhibits the reaction [[Lipopolysaccharides co-treated with Thioglycolates] results in increased expression of IL6 mRNA] (PMID 22698256)
- TLR4 gene mutant form inhibits the reaction [[phosphatidylinositol dimannoside analog co-treated with Thioglycolates] results in increased expression of IL6 protein] (PMID 21936536)
- LGALS3 protein affects the susceptibility to Thioglycolates (PMID 10702423)
- NOS1 protein affects the susceptibility to Thioglycolates (PMID 10362674)
- [Lipopolysaccharides co-treated with Thioglycolates] results in increased expression of NOS2 mRNA (PMID 22698256)
- morin inhibits the reaction [[Lipopolysaccharides co-treated with Thioglycolates] results in increased expression of NOS2 mRNA] (PMID 22698256)
- pterostilbene inhibits the reaction [[Lipopolysaccharides co-treated with Thioglycolates] results in increased expression of NOS2 mRNA] (PMID 22698256)
- Quercetin inhibits the reaction [[Lipopolysaccharides co-treated with Thioglycolates] results in increased expression of NOS2 mRNA] (PMID 22698256)
- Resveratrol inhibits the reaction [[Lipopolysaccharides co-treated with Thioglycolates] results in increased expression of NOS2 mRNA] (PMID 22698256)
- NOS3 protein affects the susceptibility to Thioglycolates (PMID 10362674)
- Coumarins analog inhibits the reaction [[Thioglycolates co-treated with Lipopolysaccharides] results in increased expression of TNF protein] (PMID 25231984)
- [Lipopolysaccharides co-treated with Thioglycolates] results in increased expression of TNF mRNA (PMID 22698256)
- morin inhibits the reaction [[Lipopolysaccharides co-treated with Thioglycolates] results in increased expression of TNF mRNA] (PMID 22698256)
- pterostilbene inhibits the reaction [[Lipopolysaccharides co-treated with Thioglycolates] results in increased expression of TNF mRNA] (PMID 22698256)
- Quercetin inhibits the reaction [[Lipopolysaccharides co-treated with Thioglycolates] results in increased expression of TNF mRNA] (PMID 22698256)
- Resveratrol inhibits the reaction [[Lipopolysaccharides co-treated with Thioglycolates] results in increased expression of TNF mRNA] (PMID 22698256)
- [Thioglycolates co-treated with Lipopolysaccharides] results in increased expression of TNF protein (PMID 25231984)

Effects on cell and tissue processes:
- Thioglycolates results in increased cell population proliferation, in Peritoneum, Macrophages (PMID 24163073)
- Thioglycolates results in increased macrophage chemotaxis, in Peritoneum (PMID 22185406)
